Regulator: EXOC8 (exocyst complex component 8)
Species: Homo sapiens
Database: CollecTRI2
Regulator class: candidate transcription cofactor
Content: signed links from curated resources and from text mining of abstracts (ExTRI2); counts in brackets are statements of an increase or a decrease

Activated targets (1):
- EPO (erythropoietin): ExTRI2; PMID 33022342

Repressed targets (11):
- TGFB2 (transforming growth factor beta 2): ExTRI2; PMID 32179740
- PTGS2 (prostaglandin-endoperoxide synthase 2): ExTRI2; PMID 24190904
- EPAS1 (endothelial PAS domain protein 1): ExTRI2; PMID 37048134
- TGFB1 (transforming growth factor beta 1): ExTRI2; PMID 26267649
- HMOX1 (heme oxygenase 1): ExTRI2; PMID 20308610
- FGF2 (fibroblast growth factor 2): ExTRI2 (0 up, 2 down); PMID 28042316, 26267649
- IGF1 (insulin like growth factor 1): ExTRI2 (0 up, 2 down); PMID 32308762, 32179740
- IGFBP1 (insulin like growth factor binding protein 1): ExTRI2; PMID 16166214
- PDE4D (phosphodiesterase 4D): ExTRI2; PMID 22975349
- HIF1A (hypoxia inducible factor 1 subunit alpha): ExTRI2 (2 up, 12 down); PMID 20308610, 28042316, 19716283, 26267649, 37048134, 24190904, 26185735, 34205318 and 2 more
- VEGFA (vascular endothelial growth factor A): ExTRI2 (1 up, 3 down); PMID 26267649, 28042316, 36397226, 24480752

Targets with no sign in the literature, given a negative sign by the database's default rules (1):
- ASAH1 (N-acylsphingosine amidohydrolase 1): ExTRI2; PMID 22975349
